caffeine_pkpd_2 (SBML model, repository matthiaskoenig/sbmlutils)

PKPD model for clearance of caffeine
Description
This model is a physiologically based pharmacokinetic model (PKPD) encoded in SBML format for the clearance of caffeine by the human body.
The content of this model has been carefully created in a manual research effort.
This file has been created by Matthias Koenig.
Copyright © 2016 Matthias Koenig.
Redistribution and use of any part of this model, with or without modification, are permitted provided that the following conditions are met:
Redistributions of this SBML file must retain the above copyright notice, this list of conditions and the following disclaimer.
Redistributions in a different form must reproduce the above copyright notice, this list of conditions and the following disclaimer in the documentation and/or other materials provided with the distribution.

Compartments: rest of body (size 1); gut (size 1); kidney (size 1); liver (size 1); lung (size 1); spleen (size 1); venous blood (size 1); arterial blood (size 1); plasma (size 1); venous plasma (size 1); arterial plasma (size 1)

Rules and equations
- Vgu = BW * FVgu
- Vki = BW * FVki
- Vli = BW * FVli
- Vlu = BW * FVlu
- Vsp = BW * FVsp
- Vve = BW * FVve
- Var = BW * FVar
- Vpl = BW * FVpl
- Vre = BW * FVre
- Vplas_ven = Vpl * Vve / (Vve + Var)
- Vplas_art = Vpl * Var / (Vve + Var)
- QC = CO / 1000 * 3600
- Qgu = QC * FQgu
- Qki = QC * FQki
- Qh = QC * FQh
- Qha = Qh - Qgu - Qsp
- Qlu = QC * FQlu
- Qsp = QC * FQsp
- Qre = QC * FQre
- Cgu_caf = Agu_caf / Vgu
- Cki_caf = Aki_caf / Vki
- Cli_caf = Ali_caf / Vli
- Clu_caf = Alu_caf / Vlu
- Csp_caf = Asp_caf / Vsp
- Cre_caf = Are_caf / Vre
- Cve_caf = Ave_caf / Vve
- Car_caf = Aar_caf / Var
- Cgu_px = Agu_px / Vgu
- Cki_px = Aki_px / Vki
- Cli_px = Ali_px / Vli
- Clu_px = Alu_px / Vlu
- Csp_px = Asp_px / Vsp
- Cre_px = Are_px / Vre
- Cve_px = Ave_px / Vve
- Car_px = Aar_px / Var
- Cpl_ve_caf = Cve_caf / BP_caf
- Cli_free_caf = Cli_caf * fup_caf
- Cki_free_caf = Cki_caf * fup_caf
- CLliv_caf = HLM_CLint_caf / fumic_caf * MPPGL * Vli * 60 / 1000
- vliv_caf = Cli_free_caf * CLliv_caf
- Cpl_ve_px = Cve_px / BP_px
- Cli_free_px = Cli_px * fup_px
- Cki_free_px = Cki_px * fup_px
- CLliv_px = HLM_CLint_px / fumic_px * MPPGL * Vli * 60 / 1000
- vliv_px = Cli_free_px * CLliv_px
- Absorption_caf = Ka_caf * D_caf * F_caf
- Venous_caf = Qki * Cki_caf / Kpki_caf * BP_caf + Qh * Cli_caf / Kpli_caf * BP_caf + Qre * Cre_caf / Kpre_caf * BP_caf
- Absorption_px = Ka_px * D_px * F_px
- Venous_px = Qki * Cki_px / Kpki_px * BP_px + Qh * Cli_px / Kpli_px * BP_px + Qre * Cre_px / Kpre_px * BP_px
- Abody_caf = Aar_caf + Agu_caf + Aki_caf + Ali_caf + Alu_caf + Asp_caf + Are_caf + Ave_caf
- Abody_px = Aar_px + Agu_px + Aki_px + Ali_px + Alu_px + Asp_px + Are_px + Ave_px
- d(Agu_caf)/dt = Absorption_caf + Qgu * (Car_caf - Cgu_caf / Kpgu_caf * BP_caf)
- d(Aki_caf)/dt = Qki * (Car_caf - Cki_caf / Kpki_caf * BP_caf) - CLrenal_caf * Cki_free_caf
- d(Ali_caf)/dt = Qha * Car_caf + Qgu * Cgu_caf / Kpgu_caf * BP_caf + Qsp * Csp_caf / Kpsp_caf * BP_caf - Qh * Cli_caf / Kpli_caf * BP_caf - vliv_caf
- d(Alu_caf)/dt = Qlu * Cve_caf - Qlu * Clu_caf / Kplu_caf * BP_caf
- d(Asp_caf)/dt = Qsp * (Car_caf - Csp_caf / Kpsp_caf * BP_caf)
- d(Ave_caf)/dt = Venous_caf - Qlu * Cve_caf
- d(Aar_caf)/dt = Qlu * Clu_caf / Kplu_caf * BP_caf - Qlu * Car_caf
- d(Are_caf)/dt = Qre * (Car_caf - Cre_caf / Kpre_caf * BP_caf)
- d(D_caf)/dt = -Absorption_caf
- d(DCL_caf)/dt = CLrenal_caf * Cki_free_caf + Cli_free_caf * CLliv_caf
- d(Agu_px)/dt = Absorption_px + Qgu * (Car_px - Cgu_px / Kpgu_px * BP_px)
- d(Aki_px)/dt = Qki * (Car_px - Cki_px / Kpki_px * BP_px) - CLrenal_px * Cki_free_px
- d(Ali_px)/dt = Qha * Car_px + Qgu * Cgu_px / Kpgu_px * BP_px + Qsp * Csp_px / Kpsp_px * BP_px - Qh * Cli_px / Kpli_px * BP_px + vliv_caf - vliv_px
- d(Alu_px)/dt = Qlu * Cve_px - Qlu * Clu_px / Kplu_px * BP_px
- d(Asp_px)/dt = Qsp * (Car_px - Csp_px / Kpsp_px * BP_px)
- d(Ave_px)/dt = Venous_px - Qlu * Cve_px
- d(Aar_px)/dt = Qlu * Clu_px / Kplu_px * BP_px - Qlu * Car_px
- d(Are_px)/dt = Qre * (Car_px - Cre_px / Kpre_px * BP_px)
- d(D_px)/dt = -Absorption_px
- d(DCL_px)/dt = CLrenal_px * Cki_free_px - vliv_px

Parameters
BW (body weight) = 70 10^3 gram; CO (cardiac output [ml/s]) = 108.33 10^-3 litre second^-1; FVre (rest of body fractional tissue volume) = 0.9049 litre 10^3 gram^-1; FVgu (gut fractional tissue volume) = 0.0171 litre 10^3 gram^-1; FVki (kidney fractional tissue volume) = 0.0044 litre 10^3 gram^-1; FVli (liver fractional tissue volume) = 0.021 litre 10^3 gram^-1; FVlu (lung fractional tissue volume) = 0.0076 litre 10^3 gram^-1; FVsp (spleen fractional tissue volume) = 0.0026 litre 10^3 gram^-1; FVve (venous fractional tissue volume) = 0.0514 litre 10^3 gram^-1; FVar (arterial fractional tissue volume) = 0.0257 litre 10^3 gram^-1; FVpl (plasma fractional tissue volume) = 0.0424 litre 10^3 gram^-1; FQgu (gut fractional tissue blood flow) = 0.146462
FQki (kidney fractional tissue blood flow) = 0.19; FQh (hepatic (venous side) fractional tissue blood flow) = 0.215385; FQlu (lung fractional tissue blood flow) = 1; FQsp (spleen fractional tissue blood flow) = 0.017231; FQre (rest of body fractional tissue blood flow) = 0.594615; MPPGL (mg microsomal protein per g liver) = 45 10^-3 gram gram^-1; Kpgu_caf (gut plasma partition coefficient caffeine) = 1; Kpki_caf (kidney plasma partition coefficient caffeine) = 1; Kpli_caf (liver plasma partition coefficient caffeine) = 1; Kplu_caf (lung plasma partition coefficient caffeine) = 1; Kpsp_caf (spleen plasma partition coefficient caffeine) = 1; Kpre_caf (rest plasma partition coefficient caffeine) = 0.3
Kpgu_px (gut plasma partition coefficient paraxanthine) = 1; Kpki_px (kidney plasma partition coefficient paraxanthine) = 1; Kpli_px (liver plasma partition coefficient paraxanthine) = 1; Kplu_px (lung plasma partition coefficient paraxanthine) = 1; Kpsp_px (spleen plasma partition coefficient paraxanthine) = 1; Kpre_px (rest plasma partition coefficient paraxanthine) = 0.3; Agu_caf (A [mg] amount gut caffeine) = 0 10^-3 gram; Aki_caf (A [mg] amount kidney caffeine) = 0 10^-3 gram; Ali_caf (A [mg] amount liver caffeine) = 0 10^-3 gram; Alu_caf (A [mg] amount lung caffeine) = 0 10^-3 gram; Asp_caf (A [mg] amount spleen caffeine) = 0 10^-3 gram; Are_caf (A [mg] amount rest caffeine) = 0 10^-3 gram
Aar_caf (A [mg] amount arterial blood caffeine) = 0 10^-3 gram; Agu_px (A [mg] amount gut paraxanthine) = 0 10^-3 gram; Aki_px (A [mg] amount kidney paraxanthine) = 0 10^-3 gram; Ali_px (A [mg] amount liver paraxanthine) = 0 10^-3 gram; Alu_px (A [mg] amount lung paraxanthine) = 0 10^-3 gram; Asp_px (A [mg] amount spleen paraxanthine) = 0 10^-3 gram; Are_px (A [mg] amount rest paraxanthine) = 0 10^-3 gram; Aar_px (A [mg] amount arterial blood paraxanthine) = 0 10^-3 gram; Ave_caf (A [mg] amount venous blood caffeine) = 0 10^-3 gram; D_caf (oral dose caffeine [mg]) = 0 10^-3 gram; DCL_caf = 0 10^-3 gram; IVDOSE_caf (IV bolus dose caffeine [mg]) = 0 10^-3 gram
PODOSE_caf (oral bolus dose caffeine [mg]) = 100 10^-3 gram; Ave_px (A [mg] amount venous blood paraxanthine) = 0 10^-3 gram; D_px (oral dose paraxanthine [mg]) = 0 10^-3 gram; DCL_px = 0 10^-3 gram; IVDOSE_px (IV bolus dose paraxanthine [mg]) = 0 10^-3 gram; PODOSE_px (oral bolus dose paraxanthine [mg]) = 0 10^-3 gram; Ka_caf (Ka [1/hr] absorption caffeine) = 2.5 3600*second^-1; F_caf (fraction absorbed caffeine) = 1; Ka_px (Ka [1/hr] absorption paraxanthine) = 2.5 3600*second^-1; F_px (fraction absorbed paraxanthine) = 1; fup_caf (fraction unbound in plasma caffeine) = 1; BP_caf (blood to plasma ratio caffeine) = 1
fumic_caf (fraction unbound in microsomes caffeine) = 1; fup_px (fraction unbound in plasma paraxanthine) = 1; BP_px (blood to plasma ratio paraxanthine) = 1; fumic_px (fraction unbound in microsomes paraxanthine) = 1; HLM_CLint_caf (HLM apparent clearance caffeine by hepatic microsomes [mul/min/mg]) = 1.5 10^-6 litre 60*second^-1 10^-3 gram^-1; HLM_CLint_px (HLM apparent clearance paraxanthine by hepatic microsomes [mul/min/mg]) = 1.5 10^-6 litre 60*second^-1 10^-3 gram^-1; CLrenal_caf (renal clearance [L/hr] caffeine) = 0 litre 3600*second^-1; CLrenal_px (renal clearance [L/hr] paraxanthine) = 0 litre 3600*second^-1

Initial assignments
- Ave_caf = IVDOSE_caf
- D_caf = PODOSE_caf
- Ave_px = IVDOSE_px
- D_px = PODOSE_px